tRNA Tyr
KEGG ortholog K14236
Symbol: tRNA-Tyr

[Pathways]
  Aminoacyl-tRNA biosynthesis (map00970)

[Functional classification]
  KEGG Orthology (KO) > Brite Hierarchies > RNA family > Non-coding RNAs
  Non-coding RNAs > Transfer RNA

[Genes in model organisms]
  Homo sapiens (human): TRY-GTA7-1, TRY-GTA5-4, TRY-GTA5-5, TRY-GTA2-1, TRY-GTA5-2, TRY-GTA3-1, TRY-GTA6-1, TRY-ATA1-1, TRY-GTA1-1, TRY-GTA8-1, TRY-GTA4-1, TRY-GTA5-3, TRY-GTA5-1, MT-TY
  Mus musculus (house mouse): mt-Ty
  Drosophila melanogaster (fruit fly): trnY
  Caenorhabditis elegans (nematode): C02B4.8, C02B4.t2, C06B8.t2, C16D9.13, C16D9.t4, C18D4.t1, C47E8.t1, F31E9.t1, F36D4.12, F36D4.t1, F56F10.10, F56F10.t1, F56F4.10, F56F4.t1, K09A11.t1, R04D3.14, R04D3.t4, R11.7, R11.t1, R11.t2, R11.t3, R11.t4, R148.t1, T22F7.t1, Y43F4A.6, Y43F4A.t1, CELE_ZK1067.10, ZK1067.t1
  Saccharomyces cerevisiae (budding yeast): SUP2, SUP11, SUP6, SUP7, SUP4, SUP5, SUP8, SUP3, tY(GUA)Q
  Arabidopsis thaliana (thale cress): AT1G49460, AT1G52860, AT1G56740, AT1G56750, AT1G56770, AT1G56780, AT1G56800, AT1G56810, AT1G56830, AT1G56840, AT1G56860, AT1G56870, AT1G56890, AT1G56900, AT1G56920, AT1G56930, AT1G56950, AT1G56960, AT1G56980, AT1G56990, AT1G57010, AT1G57020, AT1G57040, AT1G57050, AT1G57070, AT1G57080, AT1G57100, AT1G57110, AT1G57130, AT1G57140, AT1G57160, AT1G57170, AT1G57190, AT1G57200, AT1G57220, AT1G57230, AT1G57250, AT1G57260, AT1G57280, AT1G57290, AT1G57310, AT1G57320, AT1G57340, AT1G57350, AT1G57370, AT1G57380, AT1G57400, AT1G57410, AT1G57430, AT1G57440, AT1G57460, AT1G57470, AT1G57490, AT1G57500, AT1G57520, AT1G57530, AT2G07765, AT2G07792, AT2G15950, AT2G21570, AT2G36280, AT2G36860, AT3G10415, AT3G18952, AT3G48515, AT4G11177, AT4G22265, AT4G39195, AT5G03445, AT5G07315, AT5G50995, AT5G61835, trnY, trnY(GTA)
  Escherichia coli K-12 MG1655: tyrV, tyrT, tyrU
  Bacillus subtilis subsp. subtilis 168: trnD-Tyr, trnSL-Tyr1
  Rattus norvegicus (rat): Trny
  Danio rerio (zebrafish): trnay-gua, trnay-aua, mt-ty
  Schizosaccharomyces pombe (fission yeast): SPOM_SPBTRNATYR.03, SPOM_SPBTRNATYR.02, SPOM_SPBTRNATYR.04, SPOM_SPATRNATYR.01, ScpofMt32
  Oryza sativa japonica (Japanese rice): OrsajCt133, trnY
  Mycobacterium tuberculosis H37Rv: tyrT
  Pseudomonas aeruginosa PAO1: PA4277.3
  Synechocystis sp. PCC 6803: trnY-GUA

[References]
  Rossi JJ and Landy A. Structure and organization of the two tRNATyr gene clusters on the E. coli chromosome. Cell 16:523-34 (1979) PMID:378394
  Bhardwaj A et al. MtSNPscore: a combined evidence approach for assessing cumulative impact of mitochondrial variations in disease. BMC Bioinformatics 10 Suppl 8:S7 (2009) doi:10.1186/1471-2105-10-S8-S7
